SARS-CoV NSP15 complex
Organism: Severe acute respiratory syndrome-related coronavirus
Complex Portal accession: CPX-5711
Also called: NendoU complex
Assembly: Homohexamer

The SARS-CoV coronavirus uridylate-specific endoribonuclease complex which cleaves RNA of uridylates through the formation of a 2′-3′ cyclic phosphodiester and 5'-hydroxyl termini, acting on both, single-and double stranded RNA.

Properties: Forms 2 stacked rings, made up of a dimer of trimers. RNA appears to bind to the outside of the hexamer and interact with both trimers

Gene Ontology: viral RNA genome replication (GO:0039694); endoribonuclease activity (GO:0004521); endoribonuclease complex (GO:1902555); single-stranded RNA binding (GO:0003727); double-stranded RNA binding (GO:0003725)

Components:
rep processed chain (Replicase polyprotein 1ab, UniProt P0C6X7-PRO_0000037321), 6 copies

Disease: Severe acute respiratory syndrome (SARS) [EFO:0000694]: A viral respiratory infection caused by the SARS coronavirus. It is transmitted through close person-to-person contact. It is manifested with high fever, headache, dry cough and myalgias. It may progress to pneumonia and cause death.
EC: 3.1
Reactome: R-COV-9682715
PDB structures: 2rhb, 2h85, 2ozk
Evidence: physical interaction evidence used in manual assertion (ECO:0000353); intact:EBI-25595434
References: PMID 18045871, PMID 16828802, PMID 18255185, PMID 16882730, PMID 17409150